(17S,18R)-epoxy-(5Z,8Z,11Z,14Z)-eicosatetraenoate (cpd40778) in ModelSEED biochemistry

formula C20H29O3, charge -1; SMILES CC[C@H]1O[C@H]1C/C=C\C/C=C\C/C=C\C/C=C\CCCC(=O)[O-]; InChIKey GPQVVJQEBXAKBJ-YQLHGUCYSA-M

Synonyms: (17S,18R)-epoxy-(5Z,8Z,11Z,14Z)-icosatetraenoate; (5Z,8Z,11Z,14Z)-16-[(2S,3R)-3-ethyloxiran-2-yl]hexadeca-5,8,11,14-tetraenoate; (5Z,8Z,11Z,14Z,17S,18R)-17,18-epoxyeicosatetraenoate; (5Z,8Z,11Z,14Z,17S,18R)-17,18-epoxyicosatetraenoate; 17(S),18(R)-EETeTr

MetaCyc CPD66-113; ChEBI 76635

Formed in:
- O2 + Eicosapentaenoic acid + reduced [NADPH--hemoprotein reductase] <=> H2O + H+ + (17S,18R)-epoxy-(5Z,8Z,11Z,14Z)-eicosatetraenoate + oxidized [NADPH--hemoprotein reductase] (rxn51063)
- O2 + Eicosapentaenoic acid + Reduced flavin <=> H2O + H+ + Flavin + (17S,18R)-epoxy-(5Z,8Z,11Z,14Z)-eicosatetraenoate (rxn58509)